N(7)-methylguanine-tRNA biosynthesis in Treponema pallidum (strain DSM 117211 / Nichols)

Class: tRNA modification

Member: tRNA (guanine-N(7)-)-methyltransferase, gene trmB (TP_0464), UniProt O83477, EC 2.1.1.33
  guanosine(46) in tRNA + S-adenosyl-L-methionine = N(7)-methylguanosine(46) in tRNA + S-adenosyl-L-homocysteine [RHEA:42708]
  Function: Catalyzes the formation of N(7)-methylguanine at position 46 (m7G46) in tRNA.
  Evidence for the pathway: by sequence model
